Ortholog: kinesin family member 2/24
KEGG ortholog K10393
Symbol: KIF2_24, MCAK

Pathways
Axon regeneration (map04361)
Motor proteins (map04814)

Diseases
Complex cortical dysplasia with other brain malformations (H01881)

Functional classification
KEGG Orthology (KO) > Brite Hierarchies > Protein families: genetic information processing > Chromosome and associated proteins
KEGG Orthology (KO) > Brite Hierarchies > Protein families: signaling and cellular processes > Cytoskeleton proteins
Chromosome and associated proteins > Eukaryotic type > Centromeric chromatin formation proteins > SAC (spindle assembly checkpoint) factors > Motor proteins
Chromosome and associated proteins > Eukaryotic type > Centrosome formation proteins > Spindle formation proteins
Cytoskeleton proteins > Eukaryotic cytoskeleton proteins > Microtubules > Tubulin-binding proteins > Kinesins

Genes in model organisms
Homo sapiens (human): KIF2C, KIF24, KIF2A, KIF2B
Mus musculus (house mouse): Kif24, Kif2a, Kif2b, Kif2c
Drosophila melanogaster (fruit fly): Klp59D, Klp10A, Klp59C
Caenorhabditis elegans (nematode): klp-7
Arabidopsis thaliana (thale cress): AT3G16060, KINESIN-13A
Rattus norvegicus (rat): 120097931, Kif2c, Kif2b, Kif24, Kif2a
Danio rerio (zebrafish): kif2c, 100333835, kif2a
Oryza sativa japonica (Japanese rice): KIN13B, KIN13A

Cross-references
GO: 0003777

References
Zhu C et al. Functional analysis of human microtubule-based motor proteins, the kinesins and dyneins, in mitosis/cytokinesis using RNA interference. Mol Biol Cell 16:3187-99 (2005) doi:10.1091/mbc.E05-02-0167
Manning AL et al. The kinesin-13 proteins Kif2a, Kif2b, and Kif2c/MCAK have distinct roles during mitosis in human cells. Mol Biol Cell 18:2970-9 (2007) doi:10.1091/mbc.E07-02-0110
Debernardi S et al. Identification of a novel human kinesin-related gene (HK2) by the cDNA differential display technique. Genomics 42:67-73 (1997) PMID:9177777
